Curated chemical-gene interactions, Comparative Toxicogenomics Database (part 8 of 10)
Organism: Danio rerio

- the compound inhibits the reaction [RX3 gene mutant form affects the expression of RDH12 mRNA] (PMID 27941970)
- the compound inhibits the reaction [RX3 gene mutant form affects the expression of RDH12L mRNA] (PMID 27941970)
- the compound inhibits the reaction [RX3 gene mutant form affects the expression of REEP3B mRNA] (PMID 27941970)
- the compound inhibits the reaction [RX3 gene mutant form affects the expression of REL mRNA] (PMID 27941970)
- the compound inhibits the reaction [RX3 gene mutant form affects the expression of REPS1 mRNA] (PMID 27941970)
- the compound inhibits the reaction [RX3 gene mutant form affects the expression of RER1 mRNA] (PMID 27941970)
- the compound inhibits the reaction [RX3 gene mutant form affects the expression of REST mRNA] (PMID 27941970)
- the compound inhibits the reaction [RX3 gene mutant form affects the expression of RETREG1 mRNA] (PMID 27941970)
- the compound inhibits the reaction [RX3 gene mutant form affects the expression of REV3L mRNA] (PMID 27941970)
- the compound inhibits the reaction [RX3 gene mutant form affects the expression of RFC1 mRNA] (PMID 27941970)
- the compound inhibits the reaction [RX3 gene mutant form affects the expression of RFC3 mRNA] (PMID 27941970)
- the compound inhibits the reaction [RX3 gene mutant form affects the expression of RFC4 mRNA] (PMID 27941970)
- the compound inhibits the reaction [RX3 gene mutant form affects the expression of RFC5 mRNA] (PMID 27941970)
- the compound inhibits the reaction [RX3 gene mutant form affects the expression of RFX1A mRNA] (PMID 27941970)
- the compound inhibits the reaction [RX3 gene mutant form affects the expression of RFX1B mRNA] (PMID 27941970)
- the compound inhibits the reaction [RX3 gene mutant form affects the expression of RFX7 mRNA] (PMID 27941970)
- the compound inhibits the reaction [RX3 gene mutant form affects the expression of RGL3A mRNA] (PMID 27941970)
- the compound inhibits the reaction [RX3 gene mutant form affects the expression of RGRA mRNA] (PMID 27941970)
- the compound inhibits the reaction [RX3 gene mutant form affects the expression of RGS20 mRNA] (PMID 27941970)
- the compound inhibits the reaction [RX3 gene mutant form affects the expression of RGS8 mRNA] (PMID 27941970)
- the compound inhibits the reaction [RX3 gene mutant form affects the expression of RHAG mRNA] (PMID 27941970)
- the compound inhibits the reaction [RX3 gene mutant form affects the expression of RHBDL2 mRNA] (PMID 27941970)
- the compound inhibits the reaction [RX3 gene mutant form affects the expression of RHCGL1 mRNA] (PMID 27941970)
- the compound inhibits the reaction [RX3 gene mutant form affects the expression of RHEBL1 mRNA] (PMID 27941970)
- the compound inhibits the reaction [RX3 gene mutant form affects the expression of RHOCB mRNA] (PMID 27941970)
- the compound inhibits the reaction [RX3 gene mutant form affects the expression of RHOGC mRNA] (PMID 27941970)
- the compound inhibits the reaction [RX3 gene mutant form affects the expression of RHOT1A mRNA] (PMID 27941970)
- the compound inhibits the reaction [RX3 gene mutant form affects the expression of RHOT1B mRNA] (PMID 27941970)
- the compound inhibits the reaction [RX3 gene mutant form affects the expression of RHOV mRNA] (PMID 27941970)
- the compound inhibits the reaction [RX3 gene mutant form affects the expression of RIDA mRNA] (PMID 27941970)
- the compound inhibits the reaction [RX3 gene mutant form affects the expression of RILP mRNA] (PMID 27941970)
- the compound inhibits the reaction [RX3 gene mutant form affects the expression of RIMS1A mRNA] (PMID 27941970)
- the compound inhibits the reaction [RX3 gene mutant form affects the expression of RIN1A mRNA] (PMID 27941970)
- the compound inhibits the reaction [RX3 gene mutant form affects the expression of RIOK3 mRNA] (PMID 27941970)
- the compound inhibits the reaction [RX3 gene mutant form affects the expression of RMP64 mRNA] (PMID 27941970)
- the compound inhibits the reaction [RX3 gene mutant form affects the expression of RNASEH2B mRNA] (PMID 27941970)
- the compound inhibits the reaction [RX3 gene mutant form affects the expression of RNASEKA mRNA] (PMID 27941970)
- the compound inhibits the reaction [RX3 gene mutant form affects the expression of RND1A mRNA] (PMID 27941970)
- the compound inhibits the reaction [RX3 gene mutant form affects the expression of RND3A mRNA] (PMID 27941970)
- the compound inhibits the reaction [RX3 gene mutant form affects the expression of RNF10 mRNA] (PMID 27941970)
- the compound inhibits the reaction [RX3 gene mutant form affects the expression of RNF103 mRNA] (PMID 27941970)
- the compound inhibits the reaction [RX3 gene mutant form affects the expression of RNF11B mRNA] (PMID 27941970)
- the compound inhibits the reaction [RX3 gene mutant form affects the expression of RNF123 mRNA] (PMID 27941970)
- the compound inhibits the reaction [RX3 gene mutant form affects the expression of RNF128A mRNA] (PMID 27941970)
- the compound inhibits the reaction [RX3 gene mutant form affects the expression of RNF145B mRNA] (PMID 27941970)
- the compound inhibits the reaction [RX3 gene mutant form affects the expression of RNF168 mRNA] (PMID 27941970)
- the compound inhibits the reaction [RX3 gene mutant form affects the expression of RNF207B mRNA] (PMID 27941970)
- the compound inhibits the reaction [RX3 gene mutant form affects the expression of RNLS mRNA] (PMID 27941970)
- the compound inhibits the reaction [RX3 gene mutant form affects the expression of RNPEPL1 mRNA] (PMID 27941970)
- the compound inhibits the reaction [RX3 gene mutant form affects the expression of ROBO1 mRNA] (PMID 27941970)
- the compound inhibits the reaction [RX3 gene mutant form affects the expression of ROBO3 mRNA] (PMID 27941970)
- the compound inhibits the reaction [RX3 gene mutant form affects the expression of ROBO4 mRNA] (PMID 27941970)
- the compound inhibits the reaction [RX3 gene mutant form affects the expression of ROCK1 mRNA] (PMID 27941970)
- the compound inhibits the reaction [RX3 gene mutant form affects the expression of ROCK2A mRNA] (PMID 27941970)
- the compound inhibits the reaction [RX3 gene mutant form affects the expression of RORAA mRNA] (PMID 27941970)
- the compound inhibits the reaction [RX3 gene mutant form affects the expression of RORCA mRNA] (PMID 27941970)
- the compound inhibits the reaction [RX3 gene mutant form affects the expression of RP1L1B mRNA] (PMID 27941970)
- the compound inhibits the reaction [RX3 gene mutant form affects the expression of RPA3 mRNA] (PMID 27941970)
- the compound inhibits the reaction [RX3 gene mutant form affects the expression of RPAP1 mRNA] (PMID 27941970)
- the compound inhibits the reaction [RX3 gene mutant form affects the expression of RPE mRNA] (PMID 27941970)
- the compound inhibits the reaction [RX3 gene mutant form affects the expression of RPH3AA mRNA] (PMID 27941970)
- the compound inhibits the reaction [RX3 gene mutant form affects the expression of RPIA mRNA] (PMID 27941970)
- the compound inhibits the reaction [RX3 gene mutant form affects the expression of RPL10A mRNA] (PMID 27941970)
- the compound inhibits the reaction [RX3 gene mutant form affects the expression of RPL11 mRNA] (PMID 27941970)
- the compound inhibits the reaction [RX3 gene mutant form affects the expression of RPL17 mRNA] (PMID 27941970)
- the compound inhibits the reaction [RX3 gene mutant form affects the expression of RPL18 mRNA] (PMID 27941970)
- the compound inhibits the reaction [RX3 gene mutant form affects the expression of RPL19 mRNA] (PMID 27941970)
- the compound inhibits the reaction [RX3 gene mutant form affects the expression of RPL22L1 mRNA] (PMID 27941970)
- the compound inhibits the reaction [RX3 gene mutant form affects the expression of RPL23 mRNA] (PMID 27941970)
- the compound inhibits the reaction [RX3 gene mutant form affects the expression of RPL23A mRNA] (PMID 27941970)
- the compound inhibits the reaction [RX3 gene mutant form affects the expression of RPL24 mRNA] (PMID 27941970)
- the compound inhibits the reaction [RX3 gene mutant form affects the expression of RPL27 mRNA] (PMID 27941970)
- the compound inhibits the reaction [RX3 gene mutant form affects the expression of RPL28 mRNA] (PMID 27941970)
- the compound inhibits the reaction [RX3 gene mutant form affects the expression of RPL30 mRNA] (PMID 27941970)
- the compound inhibits the reaction [RX3 gene mutant form affects the expression of RPL32 mRNA] (PMID 27941970)
- the compound inhibits the reaction [RX3 gene mutant form affects the expression of RPL35 mRNA] (PMID 27941970)
- the compound inhibits the reaction [RX3 gene mutant form affects the expression of RPL36 mRNA] (PMID 27941970)
- the compound inhibits the reaction [RX3 gene mutant form affects the expression of RPL4 mRNA] (PMID 27941970)
- the compound inhibits the reaction [RX3 gene mutant form affects the expression of RPL6 mRNA] (PMID 27941970)
- the compound inhibits the reaction [RX3 gene mutant form affects the expression of RPL7A mRNA] (PMID 27941970)
- the compound inhibits the reaction [RX3 gene mutant form affects the expression of RPL8 mRNA] (PMID 27941970)
- the compound inhibits the reaction [RX3 gene mutant form affects the expression of RPP14 mRNA] (PMID 27941970)
- the compound inhibits the reaction [RX3 gene mutant form affects the expression of RPP38 mRNA] (PMID 27941970)
- the compound inhibits the reaction [RX3 gene mutant form affects the expression of RPP40 mRNA] (PMID 27941970)
- the compound inhibits the reaction [RX3 gene mutant form affects the expression of RPRD1B mRNA] (PMID 27941970)
- the compound inhibits the reaction [RX3 gene mutant form affects the expression of RPRD2A mRNA] (PMID 27941970)
- the compound inhibits the reaction [RX3 gene mutant form affects the expression of RPRD2B mRNA] (PMID 27941970)
- the compound inhibits the reaction [RX3 gene mutant form affects the expression of RPS15A mRNA] (PMID 27941970)
- the compound inhibits the reaction [RX3 gene mutant form affects the expression of RPS17 mRNA] (PMID 27941970)
- the compound inhibits the reaction [RX3 gene mutant form affects the expression of RPS19BP1 mRNA] (PMID 27941970)
- the compound inhibits the reaction [RX3 gene mutant form affects the expression of RPS21 mRNA] (PMID 27941970)
- the compound inhibits the reaction [RX3 gene mutant form affects the expression of RPS25 mRNA] (PMID 27941970)
- the compound inhibits the reaction [RX3 gene mutant form affects the expression of RPS26L mRNA] (PMID 27941970)
- the compound inhibits the reaction [RX3 gene mutant form affects the expression of RPS27A mRNA] (PMID 27941970)
- the compound inhibits the reaction [RX3 gene mutant form affects the expression of RPS3A mRNA] (PMID 27941970)
- the compound inhibits the reaction [RX3 gene mutant form affects the expression of RPS4X mRNA] (PMID 27941970)
- the compound inhibits the reaction [RX3 gene mutant form affects the expression of RPS5 mRNA] (PMID 27941970)
- the compound inhibits the reaction [RX3 gene mutant form affects the expression of RPS6KA4 mRNA] (PMID 27941970)
- the compound inhibits the reaction [RX3 gene mutant form affects the expression of RPS6KA5 mRNA] (PMID 27941970)
- the compound inhibits the reaction [RX3 gene mutant form affects the expression of RPS6KL1 mRNA] (PMID 27941970)
- the compound inhibits the reaction [RX3 gene mutant form affects the expression of RPS7 mRNA] (PMID 27941970)
- the compound inhibits the reaction [RX3 gene mutant form affects the expression of RPS8A mRNA] (PMID 27941970)
- the compound inhibits the reaction [RX3 gene mutant form affects the expression of RRBP1B mRNA] (PMID 27941970)
- the compound inhibits the reaction [RX3 gene mutant form affects the expression of RREB1A mRNA] (PMID 27941970)
- the compound inhibits the reaction [RX3 gene mutant form affects the expression of RRM2 mRNA] (PMID 27941970)
- the compound inhibits the reaction [RX3 gene mutant form affects the expression of RRN3 mRNA] (PMID 27941970)
- the compound inhibits the reaction [RX3 gene mutant form affects the expression of RRP12 mRNA] (PMID 27941970)
- the compound inhibits the reaction [RX3 gene mutant form affects the expression of RRP36 mRNA] (PMID 27941970)
- the compound inhibits the reaction [RX3 gene mutant form affects the expression of RRP8 mRNA] (PMID 27941970)
- the compound inhibits the reaction [RX3 gene mutant form affects the expression of RRP9 mRNA] (PMID 27941970)
- the compound inhibits the reaction [RX3 gene mutant form affects the expression of RSL1D1 mRNA] (PMID 27941970)
- the compound inhibits the reaction [RX3 gene mutant form affects the expression of RTEL1 mRNA] (PMID 27941970)
- the compound inhibits the reaction [RX3 gene mutant form affects the expression of RTF2 mRNA] (PMID 27941970)
- the compound inhibits the reaction [RX3 gene mutant form affects the expression of RTN2A mRNA] (PMID 27941970)
- the compound inhibits the reaction [RX3 gene mutant form affects the expression of RTN2B mRNA] (PMID 27941970)
- the compound inhibits the reaction [RX3 gene mutant form affects the expression of RTN3 mRNA] (PMID 27941970)
- the compound inhibits the reaction [RX3 gene mutant form affects the expression of RUBCN mRNA] (PMID 27941970)
- the compound inhibits the reaction [RX3 gene mutant form affects the expression of RUNX1T1 mRNA] (PMID 27941970)
- Alendronate inhibits the reaction [the compound results in decreased expression of RUNX2A mRNA] (PMID 38442791)
- pinoresinol diglucoside inhibits the reaction [the compound results in decreased expression of RUNX2A mRNA] (PMID 38442791)
- the compound inhibits the reaction [RX3 gene mutant form affects the expression of RUVBL1 mRNA] (PMID 27941970)
- the compound inhibits the reaction [RX3 gene mutant form affects the expression of RWDD1 mRNA] (PMID 27941970)
- the compound inhibits the reaction [RX3 gene mutant form affects the expression of RXRAB mRNA] (PMID 27941970)
- the compound inhibits the reaction [RX3 gene mutant form affects the expression of RXRBB mRNA] (PMID 27941970)
- the compound inhibits the reaction [RX3 gene mutant form affects the expression of RYR1B mRNA] (PMID 27941970)
- the compound inhibits the reaction [RX3 gene mutant form affects the expression of S100A10B mRNA] (PMID 27941970)
- the compound inhibits the reaction [RX3 gene mutant form affects the expression of S100A11 mRNA] (PMID 27941970)
- the compound inhibits the reaction [RX3 gene mutant form affects the expression of S100B mRNA] (PMID 27941970)
- the compound inhibits the reaction [RX3 gene mutant form affects the expression of S100V2 mRNA] (PMID 27941970)
- the compound inhibits the reaction [RX3 gene mutant form affects the expression of SAMD4A mRNA] (PMID 27941970)
- the compound inhibits the reaction [RX3 gene mutant form affects the expression of SAMM50 mRNA] (PMID 27941970)
- the compound inhibits the reaction [RX3 gene mutant form affects the expression of SAMSN1A mRNA] (PMID 27941970)
- the compound inhibits the reaction [RX3 gene mutant form affects the expression of SAMSN1B mRNA] (PMID 27941970)
- the compound inhibits the reaction [RX3 gene mutant form affects the expression of SAP30BP mRNA] (PMID 27941970)
- the compound inhibits the reaction [RX3 gene mutant form affects the expression of SATB1A mRNA] (PMID 27941970)
- the compound inhibits the reaction [RX3 gene mutant form affects the expression of SCAMP2L mRNA] (PMID 27941970)
- the compound inhibits the reaction [RX3 gene mutant form affects the expression of SCAPER mRNA] (PMID 27941970)
- the compound inhibits the reaction [RX3 gene mutant form affects the expression of SCDB mRNA] (PMID 27941970)
- the compound inhibits the reaction [RX3 gene mutant form affects the expression of SCEL mRNA] (PMID 27941970)
- the compound inhibits the reaction [RX3 gene mutant form affects the expression of SCHIP1 mRNA] (PMID 27941970)
- the compound inhibits the reaction [RX3 gene mutant form affects the expression of SCINLB mRNA] (PMID 27941970)
- the compound inhibits the reaction [RX3 gene mutant form affects the expression of SCLY mRNA] (PMID 27941970)
- the compound inhibits the reaction [RX3 gene mutant form affects the expression of SCML2 mRNA] (PMID 27941970)
- the compound inhibits the reaction [RX3 gene mutant form affects the expression of SCN8AB mRNA] (PMID 27941970)
- the compound inhibits the reaction [RX3 gene mutant form affects the expression of SCO2 mRNA] (PMID 27941970)
- the compound inhibits the reaction [RX3 gene mutant form affects the expression of SCRN2 mRNA] (PMID 27941970)
- the compound inhibits the reaction [RX3 gene mutant form affects the expression of SCYL1 mRNA] (PMID 27941970)
- the compound inhibits the reaction [RX3 gene mutant form affects the expression of SCYL3 mRNA] (PMID 27941970)
- the compound inhibits the reaction [RX3 gene mutant form affects the expression of SDAD1 mRNA] (PMID 27941970)
- the compound inhibits the reaction [RX3 gene mutant form affects the expression of SDHA mRNA] (PMID 27941970)
- the compound inhibits the reaction [RX3 gene mutant form affects the expression of SDHC mRNA] (PMID 27941970)
- the compound inhibits the reaction [RX3 gene mutant form affects the expression of SDK1A mRNA] (PMID 27941970)
- the compound inhibits the reaction [RX3 gene mutant form affects the expression of SDK2B mRNA] (PMID 27941970)
- the compound inhibits the reaction [RX3 gene mutant form affects the expression of SEL1L mRNA] (PMID 27941970)
- the compound inhibits the reaction [RX3 gene mutant form affects the expression of SELENBP1 mRNA] (PMID 27941970)
- the compound inhibits the reaction [RX3 gene mutant form affects the expression of SELENOP mRNA] (PMID 27941970)
- the compound inhibits the reaction [RX3 gene mutant form affects the expression of SELENOS mRNA] (PMID 27941970)
- the compound inhibits the reaction [RX3 gene mutant form affects the expression of SELENOT1B mRNA] (PMID 27941970)
- the compound inhibits the reaction [RX3 gene mutant form affects the expression of SELENOW2B mRNA] (PMID 27941970)
- the compound inhibits the reaction [RX3 gene mutant form affects the expression of SEMA3AA mRNA] (PMID 27941970)
- the compound inhibits the reaction [RX3 gene mutant form affects the expression of SENP3A mRNA] (PMID 27941970)
- the compound inhibits the reaction [RX3 gene mutant form affects the expression of SEPH mRNA] (PMID 27941970)
- the compound inhibits the reaction [RX3 gene mutant form affects the expression of SEPHS2 mRNA] (PMID 27941970)
- the compound inhibits the reaction [RX3 gene mutant form affects the expression of SEPTIN12 mRNA] (PMID 27941970)
- the compound inhibits the reaction [RX3 gene mutant form affects the expression of SERBP1A mRNA] (PMID 27941970)
- the compound inhibits the reaction [RX3 gene mutant form affects the expression of SERINC2L mRNA] (PMID 27941970)
- the compound inhibits the reaction [RX3 gene mutant form affects the expression of SERP1 mRNA] (PMID 27941970)
- the compound inhibits the reaction [RX3 gene mutant form affects the expression of SERPINA10A mRNA] (PMID 27941970)
- the compound inhibits the reaction [RX3 gene mutant form affects the expression of SERPINA1 mRNA] (PMID 27941970)
- the compound inhibits the reaction [RX3 gene mutant form affects the expression of SERPINB14 mRNA] (PMID 27941970)
- the compound inhibits the reaction [RX3 gene mutant form affects the expression of SERPINF1 mRNA] (PMID 27941970)
- the compound inhibits the reaction [RX3 gene mutant form affects the expression of SERPINH1A mRNA] (PMID 27941970)
- the compound inhibits the reaction [RX3 gene mutant form affects the expression of SETD3 mRNA] (PMID 27941970)
- the compound inhibits the reaction [RX3 gene mutant form affects the expression of SETDB2 mRNA] (PMID 27941970)
- the compound inhibits the reaction [RX3 gene mutant form affects the expression of SGCD mRNA] (PMID 27941970)
- the compound inhibits the reaction [RX3 gene mutant form affects the expression of SGK1 mRNA] (PMID 27941970)
- the compound inhibits the reaction [RX3 gene mutant form affects the expression of SGMS1 mRNA] (PMID 27941970)
- the compound inhibits the reaction [RX3 gene mutant form affects the expression of SGPP2 mRNA] (PMID 27941970)
- the compound inhibits the reaction [RX3 gene mutant form affects the expression of SGSM1B mRNA] (PMID 27941970)
- the compound inhibits the reaction [RX3 gene mutant form affects the expression of SGTA mRNA] (PMID 27941970)
- the compound inhibits the reaction [RX3 gene mutant form affects the expression of SGTB mRNA] (PMID 27941970)
- the compound inhibits the reaction [RX3 gene mutant form affects the expression of SH2B1 mRNA] (PMID 27941970)
- the compound inhibits the reaction [RX3 gene mutant form affects the expression of SH2D3CA mRNA] (PMID 27941970)
- the compound inhibits the reaction [RX3 gene mutant form affects the expression of SH2D4A mRNA] (PMID 27941970)
- the compound inhibits the reaction [RX3 gene mutant form affects the expression of SH3BP5A mRNA] (PMID 27941970)
- the compound inhibits the reaction [RX3 gene mutant form affects the expression of SH3BP5LB mRNA] (PMID 27941970)
- the compound inhibits the reaction [RX3 gene mutant form affects the expression of SH3GL1B mRNA] (PMID 27941970)
- the compound inhibits the reaction [RX3 gene mutant form affects the expression of SH3GLB2A mRNA] (PMID 27941970)
- the compound inhibits the reaction [RX3 gene mutant form affects the expression of SH3KBP1 mRNA] (PMID 27941970)
- the compound inhibits the reaction [RX3 gene mutant form affects the expression of SH3TC2 mRNA] (PMID 27941970)
- the compound inhibits the reaction [RX3 gene mutant form affects the expression of SHHA mRNA] (PMID 27941970)
- the compound inhibits the reaction [RX3 gene mutant form affects the expression of SHMT1 mRNA] (PMID 27941970)
- the compound inhibits the reaction [RX3 gene mutant form affects the expression of SHMT2 mRNA] (PMID 27941970)
- the compound inhibits the reaction [RX3 gene mutant form affects the expression of SHOX mRNA] (PMID 27941970)
- the compound inhibits the reaction [RX3 gene mutant form affects the expression of SHPRH mRNA] (PMID 27941970)
- the compound inhibits the reaction [RX3 gene mutant form affects the expression of SHROOM4 mRNA] (PMID 27941970)
- the compound inhibits the reaction [RX3 gene mutant form affects the expression of SIDT2 mRNA] (PMID 27941970)
- the compound inhibits the reaction [RX3 gene mutant form affects the expression of SIGMAR1 mRNA] (PMID 27941970)
- the compound inhibits the reaction [RX3 gene mutant form affects the expression of SIK2B mRNA] (PMID 27941970)
- the compound inhibits the reaction [RX3 gene mutant form affects the expression of SIRT5 mRNA] (PMID 27941970)
- the compound inhibits the reaction [RX3 gene mutant form affects the expression of SIX3A mRNA] (PMID 27941970)
- the compound inhibits the reaction [RX3 gene mutant form affects the expression of SKA2 mRNA] (PMID 27941970)
- the compound inhibits the reaction [RX3 gene mutant form affects the expression of SKIA mRNA] (PMID 27941970)
- the compound inhibits the reaction [RX3 gene mutant form affects the expression of SKOR1A mRNA] (PMID 27941970)
- the compound inhibits the reaction [RX3 gene mutant form affects the expression of SLAIN2 mRNA] (PMID 27941970)
- the compound inhibits the reaction [RX3 gene mutant form affects the expression of SLC13A1 mRNA] (PMID 27941970)
- the compound inhibits the reaction [RX3 gene mutant form affects the expression of SLC13A4 mRNA] (PMID 27941970)
- the compound inhibits the reaction [RX3 gene mutant form affects the expression of SLC16A12A mRNA] (PMID 27941970)
- the compound inhibits the reaction [RX3 gene mutant form affects the expression of SLC16A5 mRNA] (PMID 27941970)
- the compound inhibits the reaction [RX3 gene mutant form affects the expression of SLC17A3 mRNA] (PMID 27941970)
- the compound inhibits the reaction [RX3 gene mutant form affects the expression of SLC17A5 mRNA] (PMID 27941970)
- the compound inhibits the reaction [RX3 gene mutant form affects the expression of SLC18A3A mRNA] (PMID 27941970)
- the compound inhibits the reaction [RX3 gene mutant form affects the expression of SLC1A3A mRNA] (PMID 27941970)
- the compound inhibits the reaction [RX3 gene mutant form affects the expression of SLC22A16 mRNA] (PMID 27941970)
- the compound inhibits the reaction [RX3 gene mutant form affects the expression of SLC22A17 mRNA] (PMID 27941970)
- the compound inhibits the reaction [RX3 gene mutant form affects the expression of SLC22A2 mRNA] (PMID 27941970)
- the compound inhibits the reaction [RX3 gene mutant form affects the expression of SLC22A7B.2 mRNA] (PMID 27941970)
- the compound inhibits the reaction [RX3 gene mutant form affects the expression of SLC24A2 mRNA] (PMID 27941970)
- the compound inhibits the reaction [RX3 gene mutant form affects the expression of SLC25A16 mRNA] (PMID 27941970)
- the compound inhibits the reaction [RX3 gene mutant form affects the expression of SLC25A25A mRNA] (PMID 27941970)
- the compound inhibits the reaction [RX3 gene mutant form affects the expression of SLC25A26 mRNA] (PMID 27941970)
- the compound inhibits the reaction [RX3 gene mutant form affects the expression of SLC25A38B mRNA] (PMID 27941970)
- the compound inhibits the reaction [RX3 gene mutant form affects the expression of SLC25A43 mRNA] (PMID 27941970)
- the compound inhibits the reaction [RX3 gene mutant form affects the expression of SLC25A46 mRNA] (PMID 27941970)
- the compound inhibits the reaction [RX3 gene mutant form affects the expression of SLC25A47A mRNA] (PMID 27941970)
- the compound inhibits the reaction [RX3 gene mutant form affects the expression of SLC25A4 mRNA] (PMID 27941970)
- the compound inhibits the reaction [RX3 gene mutant form affects the expression of SLC25A5 mRNA] (PMID 27941970)
- the compound inhibits the reaction [RX3 gene mutant form affects the expression of SLC29A1A mRNA] (PMID 27941970)
- the compound inhibits the reaction [RX3 gene mutant form affects the expression of SLC29A2 mRNA] (PMID 27941970)
- the compound inhibits the reaction [RX3 gene mutant form affects the expression of SLC29A3 mRNA] (PMID 27941970)
- the compound inhibits the reaction [RX3 gene mutant form affects the expression of SLC29A4 mRNA] (PMID 27941970)
- the compound inhibits the reaction [RX3 gene mutant form affects the expression of SLC2A11B mRNA] (PMID 27941970)
- the compound inhibits the reaction [RX3 gene mutant form affects the expression of SLC2A11L mRNA] (PMID 27941970)
- the compound inhibits the reaction [RX3 gene mutant form affects the expression of SLC2A13B mRNA] (PMID 27941970)
- the compound inhibits the reaction [RX3 gene mutant form affects the expression of SLC2A2 mRNA] (PMID 27941970)
- the compound inhibits the reaction [RX3 gene mutant form affects the expression of SLC31A1 mRNA] (PMID 27941970)
- the compound inhibits the reaction [RX3 gene mutant form affects the expression of SLC32A1 mRNA] (PMID 27941970)
- the compound inhibits the reaction [RX3 gene mutant form affects the expression of SLC35A2 mRNA] (PMID 27941970)
- the compound inhibits the reaction [RX3 gene mutant form affects the expression of SLC35A3A mRNA] (PMID 27941970)
- the compound inhibits the reaction [RX3 gene mutant form affects the expression of SLC35A5 mRNA] (PMID 27941970)
- the compound inhibits the reaction [RX3 gene mutant form affects the expression of SLC35D1B mRNA] (PMID 27941970)
- the compound inhibits the reaction [RX3 gene mutant form affects the expression of SLC35E4 mRNA] (PMID 27941970)
- the compound inhibits the reaction [RX3 gene mutant form affects the expression of SLC35G2A mRNA] (PMID 27941970)
- the compound inhibits the reaction [RX3 gene mutant form affects the expression of SLC37A2 mRNA] (PMID 27941970)
- the compound inhibits the reaction [RX3 gene mutant form affects the expression of SLC38A12 mRNA] (PMID 27941970)
- the compound inhibits the reaction [RX3 gene mutant form affects the expression of SLC38A3B mRNA] (PMID 27941970)
- the compound inhibits the reaction [RX3 gene mutant form affects the expression of SLC38A5A mRNA] (PMID 27941970)
- the compound inhibits the reaction [RX3 gene mutant form affects the expression of SLC38A6 mRNA] (PMID 27941970)
- the compound inhibits the reaction [RX3 gene mutant form affects the expression of SLC38A9 mRNA] (PMID 27941970)
- the compound inhibits the reaction [RX3 gene mutant form affects the expression of SLC39A10 mRNA] (PMID 27941970)
- the compound inhibits the reaction [RX3 gene mutant form affects the expression of SLC39A1 mRNA] (PMID 27941970)
- the compound inhibits the reaction [RX3 gene mutant form affects the expression of SLC40A1 mRNA] (PMID 27941970)
- the compound inhibits the reaction [RX3 gene mutant form affects the expression of SLC44A1A mRNA] (PMID 27941970)
- the compound inhibits the reaction [RX3 gene mutant form affects the expression of SLC44A4 mRNA] (PMID 27941970)
- the compound inhibits the reaction [RX3 gene mutant form affects the expression of SLC45A1 mRNA] (PMID 27941970)
- the compound inhibits the reaction [RX3 gene mutant form affects the expression of SLC47A1 mRNA] (PMID 27941970)
- the compound inhibits the reaction [RX3 gene mutant form affects the expression of SLC47A2 mRNA] (PMID 27941970)

Compound: Dexamethasone (MeSH D003907)
